A biochemical reaction

[Equation]
(20S)-19,20-Dihydrovomilenine + NADP+ <=> Vomilenine + NADPH + H+

[Compounds]
- NADPH (C00005, C21H30N7O17P3)
- NADP+ (C00006, C21H29N7O17P3)
- H+ (C00080, H)
- Vomilenine (C01761, C21H22N2O3)
- (20S)-19,20-Dihydrovomilenine (C22962)

This reaction is (20S)-19,20-dihydrovomilenine:NADP+ 19,20-oxidoreductase.
KEGG reaction R13383

[Enzymes]
- 1,2-dihydrovomilenine 19,20-reductase (EC 1.3.1.73)
